Organism: Homo sapiens

Receptors in cell-cell communication lists:
CCR 1/2: listed by Kirouac 2010

Ligand: CCL16 (HCC-4 / LCC-1)